Organism: Streptococcus equi subsp. zooepidemicus H70
EC: 5.3.1.26
Domains: LacAB_rpiB (PF02502)

## Pathways
D-galactose 6-phosphate degradation; Galactose metabolism (map00052)

## Gene Ontology
Biological process: lactose catabolic process via tagatose-6-phosphate; galactose catabolic process
Molecular function: galactose-6-phosphate isomerase activity

## References
PMID 19325880

Protein: Galactose-6-phosphate isomerase subunit LacA (gene LACA, UniProt C0MDX6, HMDBP12418)